EC 2.3.1.217: curcumin synthase

Class: Transferases (EC 2.-.-.-) > Acyltransferases (EC 2.3.-.-) > Transferring groups other than amino-acyl groups (EC 2.3.1.-)
Reaction catalysed:
- (E)-feruloylacetyl-CoA + (E)-feruloyl-CoA + H2O = curcumin + CO2 + 2 CoA
Rhea reactions: (E)-feruloylacetyl-CoA + (E)-feruloyl-CoA + H2O = curcumin + CO2 + 2 CoA (RHEA:34823)
Comments:
- A polyketide synthase from the plant Curcuma longa (turmeric).
- Three isoforms exist, CURS1, CURS2 and CURS3.
- While CURS1 and CURS2 prefer feruloyl-CoA as a starter substrate, CURS3 can accept 4-coumaroyl-CoA equally well (see EC 2.3.1.219).
Pathways recorded on its proteins:
- Secondary metabolite biosynthesis; flavonoid biosynthesis (3)

Swiss-Prot proteins (3 in 1 organisms):
- Curcuma longa (Turmeric) (Curcuma domestica): CURS1 (C0SVZ6), CURS2 (C6L7V8), CURS3 (C6L7V9)
